Source: MetaCyc pathway diagram

Processes:
1. H+ + NADH + 1,2,4,5-tetrachlorobenzene + O2 => (1R,2S)-1,3,4,6-tetrachlorocyclohexa-3,5-diene-1,2-diol + NAD+
   catalysed by: chlorobenzene dioxygenase (chlorobenzene dioxygenase terminal oxidase small subunit, chlorobenzene dioxygenase terminal oxidass ferredoxin subunit, chlorobenzene dioxygenase terminal oxidase ferredoxin reductase subunit, chlorobenzene dioxygenase terminal oxidase large subunit)
2. (1R,2S)-1,3,4,6-tetrachlorocyclohexa-3,5-diene-1,2-diol => chloride + 3,4,6-trichlorocatechol + 2 H+

Pathway name: 1,2,4,5-tetrachlorobenzene degradation

Identifier: PWY-6099
